Cancer‐associated fibroblasts in breast cancer: Challenges and opportunities
Cancer‐associated fibroblasts in breast cancer: Challenges and opportunities. Dengdi Hu, et al. Cancer Commun (Lond). 2022 May;42(5):401-434. PMC9118050, F4

Potential therapeutic role of fibroblasts in in vitro studies. Tumor cell‐derived Hh activates fibroblasts via the PTCH/SMO pathway, which is a target of the SMO inhibitors Vismodegib and Sonidegib. HA secreted by CAFs reshapes the ECM and protects tumor cells from drugs. Hyaluronidase degrades HA, exposing tumor cells to therapeutic drugs. CAFs promote tumor growth by secreting PIK3Cδ, which can be inhibited by CAL‐101. The angiotensin inhibitor losartan suppresses tumor growth by binding to ACE2 receptor. TGF‐β is a critical mediator between CAFs and tumor cells. Binding between TGF‐β and TGF‐βR can be blocked by IN‐1130, Ki26894 and YR‐290. The FGF inhibitors lucitanib, erdafitinib, AZD4547 and Futibatinib block the binding of FGF and FGFR, suppressing tumor growth and overcoming resistance to fulvestrant and CDK4/6 inhibitors. Abbreviations: Hh, hedgehog; SMO, smoothened, frizzled class receptor; HA, hyaluronan; ECM, extracellular matrix; CAF, cancer‐associated fibroblast; ACE2, angiotensin converting enzyme 2; TGF‐β, transforming growth factor beta; TGF‐βR, transforming growth factor beta receptor; FGF, fibroblast growth factor; FGFR, fibroblast growth factor receptor; CDK, cyclin dependent kinase

Candidate Mus musculus genes, from OCR of the figure and alias matching: Smo, Caf, Ace2
